Regulon: LacR regulon
Organism: Streptococcus equi subsp. zooepidemicus MGCS10565
Source: RegPrecise 3
Regulator type: Transcription factor
Regulation mode: repressor
Size: 10 genes in 2 operons
Method: comparative genomics reconstruction; positions are relative to the first gene's start codon
Biological process: Lactose utilization; Galactose utilization
Effector: D-galactose-6-phosphate
Regulator family: DeoR
Regulator locus tag: Sez_0452
Regulog: LacR - Streptococcaceae

Regulated operons:
- lacA-lacB-lacC-lacD-Sez_0457-lacT-lacF-lacE-lacG. Site: AACAAACAA-(1)-ATCGAACAA at -45 (score 8.3). Genes: lacA (Sez_0453): Galactose-6-phosphate isomerase, LacA subunit (EC 5.3.1.26); lacB (Sez_0454): Galactose-6-phosphate isomerase, LacB subunit (EC 5.3.1.26); lacC (Sez_0455): Tagatose-6-phosphate kinase (EC 2.7.1.144); lacD (Sez_0456): Tagatose 1,6-diphosphate aldolase (EC 4.1.2.40); Sez_0457: Hypothetical protein; lacT (Sez_0458): Lactose utilization transcriptional antiterminator LacT, BglG family; lacF (Sez_0459): Lactose-specific PTS, EIIA component (EC 2.7.1.69); lacE (Sez_0460): Lactose-specific PTS, EIIBC component (EC 2.7.1.69); lacG (Sez_0461): 6-phospho-beta-galactosidase (EC 3.2.1.85).
- lacR. Site: TTGTTCGAT-(1)-TTGTTTGTT at -174 (score -1.9). Genes: lacR (Sez_0452): Lactose utilization transcriptional regulator LacR, DeoR family.
